# Herelleviridae DNA helicase
KEGG ortholog K26875

Functional classification
KEGG Orthology (KO) > Not Included in Pathway or Brite > Unclassified: genetic information processing > Viral proteins
